Organism: Homo sapiens
Source: CORUM
Purification: coimmunoprecipitation
Reference: PMID 26078884

Subunits (2):
- NRXN1 (neurexin 1): Neurexin-1
- NLGN1 (neuroligin 1): Neuroligin-1

Complex: NLGN1-NRXN1 complex
NX/NL synaptic complex is intrinsically involved in the regulation of DISC1 function, thus contributing to a better understanding of the pathology of schizophrenia (PMID:26078884)
Synonyms: Neurexin-neuroligin synaptic complex
